SynGO synapse annotation of Arl6ip5
GO-CAM causal activity model. Organism: Rattus norvegicus.
Rationale: ARL6IP5 (GTRAP3-18) inhibits glutamate uptake through EAAC1. Figure1C that EAAC1 and GTRAP3-18 can be reversibly be IPed from rat brain extract. Figure 3A shows that coexpression of GTRAP3 with EAAC1 in HEK293 cells reduced tritiated-glutamate uptake. Suppressing the GTRAP3 protein expression by antisense oligo injection increased tritiated glutamate uptake in HEK cells (Fig3D) and rat cortex (Fig3E and F). Figure 4 shows that using retinoic acid GTRAP3-18 expression is induced in HEK cells which results in a dose dependent decrease reduction in glutamate uptake (Fig3A), which is reproduced in vivo rat brain (Fig4E) and could be reversed by antisense oligo injection. The bottom pannel of Fig4E shows that the effect is insensitive to DHK, which blocks EAAC2 but EAAC1 is relative insensitive (supp reference). 24/10/2017 Pim - With Fig.4 the authors include experiments that show the action of GTRAP3-18 in the brain via shRNA intervention.. Experimental description: Figure legends: 1C "Western blot (WB) analyses of immunoprecipitations (IP) from rat brain extracts" 3F "Kinetic analysis of cortical tissue from rats treated... " 4f " Kinetic analysis of cortical uptake from rats treated with retinoic acid..." 24/10/2017 Pim - Over-expressed protein was isolated and cloned from a rat cDNA library.

Annotated activities:
1. activity of Arl6ip5 [PMID 11242046]
   part of: regulation of neurotransmitter uptake (occurs in cerebral cortex) [PMID 11242046]

Gene products: Arl6ip5